Organism: Saccharomyces cerevisiae S288C
Source: Gene Ontology annotations (SGD)

Targets (1):
- GAS1 (S000004924), 1,3-beta-glucanosyltransferase GAS1: target of protein-disulfide reductase activity, direct assay, PMID 23416356

Protein: OST6
Regulator gene: S000004481, dolichyl-diphosphooligosaccharide--protein glycotransferase
